A drug

## Properties
Formula: C29H39FO7
Exact mass: 518.2680
Mol weight: 518.61

## Efficacy
Anti-inflammatory, Glucocorticoid receptor agonist

## Targets
NR3C1 (GR)

## Pathways of the targets
Neuroactive ligand-receptor interaction (hsa04080)

## Class
Anti-inflammatory
DG01955  Corticosteroid
DG02068  Glucocorticoid
Dermatological agent
DG03243  Atopic dermatitis agent

The drug described above: Betamethasone butyrate propionate (JAN)
KEGG drug D02032
Also called: Antebate (TN)

## Classification
Anatomical Therapeutic Chemical (ATC) classification > A ALIMENTARY TRACT AND METABOLISM > A07 ANTIDIARRHEALS, INTESTINAL ANTIINFLAMMATORY/ANTIINFECTIVE AGENTS > A07E INTESTINAL ANTIINFLAMMATORY AGENTS > A07EA Corticosteroids acting locally > A07EA04 Betamethasone
Anatomical Therapeutic Chemical (ATC) classification > C CARDIOVASCULAR SYSTEM > C05 VASOPROTECTIVES > C05A AGENTS FOR TREATMENT OF HEMORRHOIDS AND ANAL FISSURES FOR TOPICAL USE > C05AA Corticosteroids > C05AA05 Betamethasone
Anatomical Therapeutic Chemical (ATC) classification > D DERMATOLOGICALS > D07 CORTICOSTEROIDS, DERMATOLOGICAL PREPARATIONS > D07A CORTICOSTEROIDS, PLAIN > D07AC Corticosteroids, potent (group III) > D07AC01 Betamethasone
Anatomical Therapeutic Chemical (ATC) classification > D DERMATOLOGICALS > D07 CORTICOSTEROIDS, DERMATOLOGICAL PREPARATIONS > D07X CORTICOSTEROIDS, OTHER COMBINATIONS > D07XC Corticosteroids, potent, other combinations > D07XC01 Betamethasone
Anatomical Therapeutic Chemical (ATC) classification > H SYSTEMIC HORMONAL PREPARATIONS, EXCL. SEX HORMONES AND INSULINS > H02 CORTICOSTEROIDS FOR SYSTEMIC USE > H02A CORTICOSTEROIDS FOR SYSTEMIC USE, PLAIN > H02AB Glucocorticoids > H02AB01 Betamethasone
Anatomical Therapeutic Chemical (ATC) classification > R RESPIRATORY SYSTEM > R01 NASAL PREPARATIONS > R01A DECONGESTANTS AND OTHER NASAL PREPARATIONS FOR TOPICAL USE > R01AD Corticosteroids > R01AD06 Betamethasone
Anatomical Therapeutic Chemical (ATC) classification > R RESPIRATORY SYSTEM > R03 DRUGS FOR OBSTRUCTIVE AIRWAY DISEASES > R03B OTHER DRUGS FOR OBSTRUCTIVE AIRWAY DISEASES, INHALANTS > R03BA Glucocorticoids > R03BA04 Betamethasone
Anatomical Therapeutic Chemical (ATC) classification > S SENSORY ORGANS > S01 OPHTHALMOLOGICALS > S01B ANTIINFLAMMATORY AGENTS > S01BA Corticosteroids, plain > S01BA06 Betamethasone
Anatomical Therapeutic Chemical (ATC) classification > S SENSORY ORGANS > S01 OPHTHALMOLOGICALS > S01C ANTIINFLAMMATORY AGENTS AND ANTIINFECTIVES IN COMBINATION > S01CB Corticosteroids/antiinfectives/mydriatics in combination > S01CB04 Betamethasone
Anatomical Therapeutic Chemical (ATC) classification > S SENSORY ORGANS > S02 OTOLOGICALS > S02B CORTICOSTEROIDS > S02BA Corticosteroids > S02BA07 Betamethasone
Anatomical Therapeutic Chemical (ATC) classification > S SENSORY ORGANS > S03 OPHTHALMOLOGICAL AND OTOLOGICAL PREPARATIONS > S03B CORTICOSTEROIDS > S03BA Corticosteroids > S03BA03 Betamethasone
Therapeutic category of drugs in Japan > 2  Agents affecting individual organs > 26  Epidermides > 264  Analgesics, anti-itchings, astringents, anti-inflammatory agents > 2646  Adrenocorticotropic hormones
Drug groups > Anti-inflammatory > DG01955  Corticosteroid > DG02068  Glucocorticoid > DG00095  Betamethasone
Drug groups > Dermatological agent > DG03243  Atopic dermatitis agent
Drug classes > Anti-inflammatory > DG01955  Corticosteroid
Drug classes > Dermatological agent > DG03243  Atopic dermatitis agent
Target-based classification of drugs > Nuclear receptors > Estrogen like receptors > 3-Ketosteroid receptor > NR3C1 (GR)
Topical steroids potency [br08317.html] > Classification in Japan

## Comment
Therapeutic category: 2646
ATC code: A07EA04 C05AA05 D07AC01 D07XC01 H02AB01 R01AD06 R03BA04 S01BA06 S01CB04 S02BA07 S03BA03
Chemical structure group: DG00095
Product (DG00095): D00244<JP> D00972<JP> D01357<JP/US> D01637<JP/US> D02032<JP>
Product (mixture): D10788<JP>

## Cross-references
CAS: 5534-02-1
PubChem: 7849094
LigandBox: D02032
J-GLOBAL: J277.648K
